A KEGG ortholog group

Functional classification:
* KEGG Orthology (KO) > Brite Hierarchies > Protein families: genetic information processing > Transcription machinery
* Transcription machinery > Prokaryotic type > Bacterial type > Other transcription-related factors > RNA polymerase-associated proteins

The ortholog described above: rsbT antagonist protein RsbS
KEGG ortholog K17762
Symbol: rsbS

Genes in model organisms:
* Bacillus subtilis subsp. subtilis 168: rsbS

Cross-references:
* COG: COG1366

References:
* Kang CM et al. Homologous pairs of regulatory proteins control activity of Bacillus subtilis transcription factor sigma(b) in response to environmental stress. J Bacteriol 178:3846-53 (1996) PMID:8682789
